UCP1: pathway-derived functional interactions
Reactome functional interaction network. Organism: Homo sapiens.

UCP1 is acted on by [expression control] ATF1, CREB1, PPARA, PPARG.